Participation of TNFAIP3 and UBE2L3 in regulation of NFKB activity under TNFA signaling
Synergistic activation of NF-κB by TNFAIP3 (A20) reduction and UBE2L3 (UBCH7) augment that synergistically elevate lupus risk. Taehyeung Kim, et al. Arthritis Res Ther. 2020;22:93. PMC7183688, F1

Participation of TNFAIP3 and UBE2L3 in regulation of NF-κB activity under TNFα signaling. The human TNFR pathway transduces a signal of extracellular TNFα through cytoplasmic IKK to latent transcription factor NF-κB for cytokine induction in the nucleus, among others. TNFAIP3 negatively regulates NF-κB (marked by red arrows) (1) by mediating RIPK1 degradation via K48 ubiquitylation (E3), (2) by inactivating RIPK1 via K63 deubiquitylation (DUB), and (3) by inhibiting IKK via binding ubiquitylated M1 of NEMO. In contrast, UBE2L3 (E2) positively regulates NF-κB (marked by green arrows) by helping LUBAC (E3) to activate RIPK1 and MEMO via M1 ubiquitylation

Text mining of the figure suggests these Homo sapiens genes: RIPK1, TAB1, TNFAIP3, TAB2, UBE2L3
Text mining of the figure suggests these Mus musculus genes: Ripk1, Tab1, Tnfaip3, Tab2, Ube2l3
